Ecto-ADP-ribosyltransferase 5 (gene ART5, UniProt Q96L15, HMDBP00908, locus 11p15.4); also called Mono(ADP-ribosyl)transferase 5, NAD(P)(+)--arginine ADP-ribosyltransferase 5, ADP-ribosyltransferase C2 and C3 toxin-like 5, ARTC5

Organism: Homo sapiens
EC: 2.4.2.31
Location: Secreted (Potential)
General function: Involved in NAD(P)+-protein-arginine ADP-ribosyltransferase activity
Domains: ART (PF01129)

Reactions:
NAD+protein-L-arginine = Niacinamide + N(omega)-(ADP-D-ribosyl)-protein-L-arginine (experimental data)
NADP+protein-L-arginine = Niacinamide + N(omega)-((2'-phospho-ADP)-D-ribosyl)-protein-L-arginine (experimental data)

Associated metabolites:
NAD; NADP; L-Arginine; Niacinamide; NADH

Gene Ontology:
Biological process: protein ADP-ribosylation
Cellular component: extracellular region
Function: catalytic activity; transferase activity; transferase activity, transferring glycosyl groups; transferase activity, transferring pentosyl groups; nad(p)+-protein-arginine adp-ribosyltransferase activity
Molecular function: NAD+ nucleosidase activity; NAD(P)+-protein-arginine ADP-ribosyltransferase activity; NAD+ ADP-ribosyltransferase activity
Process: metabolic process; biopolymer metabolism; biopolymer modification; protein modification; physiological process; metabolism; macromolecule metabolism; macromolecule metabolic process; macromolecule modification; protein modification process; post-translational protein modification; protein amino acid adp-ribosylation

References:
PMID 15489334, PMID 16554811, PMID 12975309, PMID 12070318